# Heparinoid (JAN)
KEGG drug D04799
Also called: Hirudoid (TN)

Efficacy:
Anticoagulant, Anti-inflammatory

Class:
Blood modifier agent
DG01950  Antithrombotic agent
DG01709  Heparin anticoagulant

Classification:
Therapeutic category of drugs in Japan > 2  Agents affecting individual organs > 26  Epidermides > 264  Analgesics, anti-itchings, astringents, anti-inflammatory agents > 2649  Others
Therapeutic category of drugs in Japan > 3  Agents affecting metabolism > 33  Blood and body fluid agents > 333  Anticoagulants > 3339  Others
Classification of Japanese OTC drugs > Agents for integumentary system > 55 Chilblain and chap remedies
Classification of Japanese OTC drugs > Agents for integumentary system > 59 Skin emollient (incl. pus extrusion)
Risk category of Japanese OTC drugs > Second-class OTC drugs > Inorganic and organic chemicals > Heparinoid
Drug groups > Blood modifier agent > DG01950  Antithrombotic agent > DG01709  Heparin anticoagulant

Comment:
Component of Amel S (TN)
Therapeutic category: 2649 3339
Product: D04799<JP>
Product (mixture): D04800<JP>

Cross-references:
CAS: 391208-81-4
PubChem: 17398168
